Organism: Homo sapiens
Source: DIANA-TarBase

Experimentally supported targets (46):
- ACO1 (aconitase 1)
- ASAP1 (ArfGAP with SH3 domain, ankyrin repeat and PH domain 1)
- BLTP2 (bridge-like lipid transfer protein family member 2)
- CDK5RAP3 (CDK5 regulatory subunit associated protein 3)
- CLDN12 (claudin 12)
- CSAD (cysteine sulfinic acid decarboxylase)
- CYFIP2 (cytoplasmic FMR1 interacting protein 2)
- DDX39B (DExD-box helicase 39B)
- DHX16 (DEAH-box helicase 16)
- DNAJC1 (DnaJ heat shock protein family (Hsp40) member C1)
- ECE1 (endothelin converting enzyme 1)
- EID1 (EP300 interacting inhibitor of differentiation 1)
- FEM1C (fem-1 homolog C)
- FOXJ3 (forkhead box J3)
- GCFC2 (GC-rich sequence DNA-binding factor 2)
- GCN1 (GCN1 activator of EIF2AK4)
- KCNMA1 (potassium calcium-activated channel subfamily M alpha 1)
- KRCC1 (lysine rich coiled-coil 1)
- KRT8 (keratin 8)
- KXD1 (KxDL motif containing 1)
- LIG3 (DNA ligase 3)
- LONP2 (lon peptidase 2, peroxisomal)
- MAPKAPK2 (MAPK activated protein kinase 2)
- MLXIPL (MLX interacting protein like)
- NACA (nascent polypeptide associated complex subunit alpha)
- NTN1 (netrin 1)
- PABPC1L (poly(A) binding protein cytoplasmic 1 like)
- PARP14 (poly(ADP-ribose) polymerase family member 14)
- PCNX4 (pecanex 4)
- PIGT (phosphatidylinositol glycan anchor biosynthesis class T)
- PLEC (plectin)
- PRRC1 (proline rich coiled-coil 1)
- RBFOX2 (RNA binding fox-1 homolog 2)
- RPN2 (ribophorin II)
- SEC31A (SEC31 homolog A, COPII component)
- SEMA7A (semaphorin 7A (JohnMiltonHagen blood group))
- SIK2 (salt inducible kinase 2)
- SLC39A9 (solute carrier family 39 member 9)
- SPEF2 (sperm flagellar and cilia associated 2)
- TNPO1 (transportin 1)
- TOM1 (target of myb1 membrane trafficking protein)
- TSN (translin)
- TTI1 (TELO2 interacting protein 1)
- TUBA1C (tubulin alpha 1c)
- ZDHHC16 (zDHHC palmitoyltransferase 16)
- ZNF784 (zinc finger protein 784)

microRNA: hsa-miR-432-3p
